MNXR114731: reaction in the MetaNetX namespace

Reaction: NDP-2-amino-2,6-dideoxy-D-galactose (MNXM165006) = NDP-2-methylamino-2,6-dideoxy-D-galactose (MNXM168665)
Not balanced or not checked.
Compounds:
- NDP-2-amino-2,6-dideoxy-D-galactose (MNXM165006; keggC:C21318), C11H22NO13P2*, charge 0, SMILES [*][C@@H]1O[C@H](COP(=O)(O)OP(=O)(O)O[C@H]2O[C@H](C)[C@H](O)[C@H](O)[C@H]2N)[C@@H](O)[C@H]1O
- NDP-2-methylamino-2,6-dideoxy-D-galactose (MNXM168665; keggC:C21319), C12H24NO13P2*, charge 0, SMILES [*][C@@H]1O[C@H](COP(=O)(O)OP(=O)(O)O[C@H]2O[C@H](C)[C@H](O)[C@H](O)[C@H]2NC)[C@@H](O)[C@H]1O
EC numbers: 2.1.1.-

The same reaction in each source database:
- KEGG R11434: NDP-2-amino-2,6-dideoxy-D-galactose <=> NDP-2-methylamino-2,6-dideoxy-D-galactose
